Organism: Homo sapiens
Source: miRTarBase
Content: experimentally tested microRNA to target interactions; genes are those of the organism named

Repressed targets with strong evidence (2):
- HBP1 (HMG-box transcription factor 1): Luciferase reporter assay, Immunoprecipitaion (IP) (site AAACTAGCGGCCGCTAGTAGCTAAAACTATCAACATTTTAAT); PMID 34728806
- HIF1A (hypoxia inducible factor 1 subunit alpha): Immunohistochemistry (IHC), qRT-PCR, Western blotting (site UGCAUUGCAGUAGCAUCAUUUUA); PMID 33864618

Weak evidence from HITS-CLIP, PMID 19536157 (6):
ATRN, CD209, IL5, LMBR1, NCKAP1, SPAG16

Weak evidence from HITS-CLIP, PMID 21572407 (1):
- OTUD4 (OTU deubiquitinase 4)

Weak evidence from HITS-CLIP, PMID 23313552 (6):
- CENPK (centromere protein K)
- TSC22D2 (TSC22 domain family member 2)
- RSRC1 (arginine and serine rich coiled-coil 1)
- MYO1B (myosin IB)
- MINK1 (misshapen like kinase 1)
- SNX19 (sorting nexin 19)

Weak evidence from HITS-CLIP, PMID 23706177 (1):
- CPA4 (carboxypeptidase A4)

Weak evidence from HITS-CLIP, PMID 23824327 (17):
- SH3TC2 (SH3 domain and tetratricopeptide repeats 2)
- ALKBH4 (alkB homolog 4, lysine demethylase)
- JMJD1C (jumonji domain containing 1C)
- UGT8 (UDP glycosyltransferase 8)
- WEE2 (WEE2 oocyte meiosis inhibiting kinase)
- ADAMTS18 (ADAM metallopeptidase with thrombospondin type 1 motif 18)
- SLC9A8 (solute carrier family 9 member A8)
- ZNF548 (zinc finger protein 548)
- MYOCD (myocardin)
- FXR1 (FMR1 autosomal homolog 1)
- LILRB1 (leukocyte immunoglobulin like receptor B1)
- ZNF800 (zinc finger protein 800)
- NUDCD3 (NudC domain containing 3)
- ATF6B (activating transcription factor 6 beta)
- LILRB2 (leukocyte immunoglobulin like receptor B2)
- ZWINT (ZW10 interacting kinetochore protein)
- PRICKLE4 (prickle planar cell polarity protein 4)

Weak evidence from HITS-CLIP, PMID 27418678 (3):
- MARVELD2 (MARVEL domain containing 2)
- LZTFL1 (leucine zipper transcription factor like 1)
- MTCL3 (MTCL family member 3)

Weak evidence from PAR-CLIP, HITS-CLIP, PMID 21572407 (2):
- MMADHC (metabolism of cobalamin associated D)
- ACSL4 (acyl-CoA synthetase long chain family member 4)

Weak evidence from PAR-CLIP, PMID 20371350 (42):
AAK1, ADM, ARF6, BIRC5, C17orf58, CELF1, CHMP3, CTCF, CYP2U1, FOXJ3, HNRNPDL, HSPE1-MOB4, MOB4, MOCS3, MRPL19, MSANTD4, MYBPC1, NACC2, NUP50, OBI1, OPHN1, PDCD4, PMAIP1, RAC3, RACGAP1,
RANBP1, RBM12B, RDH11, RNF103-CHMP3, SEMA6D, SETD6, SHISA9, SLC23A1, SOX4, SRSF11, SSBP4, TLR3, TMCC1, USP45, ZNF181, ZNF578, ZNF680

Weak evidence from PAR-CLIP, PMID 21572407 (36):
- NFIA (nuclear factor I A)
- ARL8A (ARF like GTPase 8A)
- CLIP1 (CAP-Gly domain containing linker protein 1)
- UBXN2B (UBX domain protein 2B)
- GOSR1 (golgi SNAP receptor complex member 1)
- ZNF556 (zinc finger protein 556)
- KBTBD6 (kelch repeat and BTB domain containing 6)
- SLC35G2 (solute carrier family 35 member G2)
- EIF5A2 (eukaryotic translation initiation factor 5A2)
- APP (amyloid beta precursor protein)
- PANK1 (pantothenate kinase 1)
- YWHAE (tyrosine 3-monooxygenase/tryptophan 5-monooxygenase activation protein epsilon)
- NETO2 (neuropilin and tolloid like 2)
- SLC6A8 (solute carrier family 6 member 8)
- BBS5 (Bardet-Biedl syndrome 5)
- SYNM (synemin)
- SALL3 (spalt like transcription factor 3)
- NPTN (neuroplastin)
- ASB16 (ankyrin repeat and SOCS box containing 16)
- KLF13 (KLF transcription factor 13)
- MARCHF6 (membrane associated ring-CH-type finger 6)
- NFATC2IP (nuclear factor of activated T cells 2 interacting protein)
- RORA (RAR related orphan receptor A)
- RLIM (ring finger protein, LIM domain interacting)
- PPP1R12A (protein phosphatase 1 regulatory subunit 12A)
- PAFAH1B2 (platelet activating factor acetylhydrolase 1b catalytic subunit 2)
- HOXB3 (homeobox B3)
- MFF (mitochondrial fission factor)
- ESCO2 (establishment of sister chromatid cohesion N-acetyltransferase 2)
- FHL2 (four and a half LIM domains 2)
- ETS2 (ETS proto-oncogene 2, transcription factor)
- LMNB2 (lamin B2)
- RNPS1 (RNA binding protein with serine rich domain 1)
- ACTA1 (actin alpha 1, skeletal muscle)
- ZNF460 (zinc finger protein 460)
- SGPP2 (sphingosine-1-phosphate phosphatase 2)

Weak evidence from PAR-CLIP, PMID 22012620 (22):
PNN NOL11 IGF1R UBE2E3 SRARP NUDT21 SULT1B1 ARL11 EFNB2 SEMA4D DYRK2 ZNF566 ATXN7L1 TOGARAM2 RRAS2 PFN1 RBM28 SOX11 TRIM72 EEIG2 G6PC1 CCSER2

Weak evidence from PAR-CLIP, PMID 22100165 (27):
- ENTPD7 (ectonucleoside triphosphate diphosphohydrolase 7)
- NRAS (NRAS proto-oncogene, GTPase)
- HS3ST1 (heparan sulfate-glucosamine 3-sulfotransferase 1)
- DIP2C-AS1 (DIP2C antisense RNA 1)
- ALX1 (ALX homeobox 1)
- SMIM19 (small integral membrane protein 19)
- UBE2K (ubiquitin conjugating enzyme E2 K)
- MAPK8 (mitogen-activated protein kinase 8)
- FEM1C (fem-1 homolog C)
- CEP170 (centrosomal protein 170)
- RBL1 (RB transcriptional corepressor like 1)
- RFX3 (regulatory factor X3)
- EIF6 (eukaryotic translation initiation factor 6)
- UBASH3B (ubiquitin associated and SH3 domain containing B)
- EFCAB6 (EF-hand calcium binding domain 6)
- NUDT12 (nudix hydrolase 12)
- IPPK (inositol-pentakisphosphate 2-kinase)
- DEF6 (DEF6 guanine nucleotide exchange factor)
- BRMS1L (BRMS1 like transcriptional repressor)
- PACS1 (phosphofurin acidic cluster sorting protein 1)
- TMEM196 (transmembrane protein 196)
- GDAP2 (ganglioside induced differentiation associated protein 2)
- CLIC4 (CLIC family member 4)
- MAPK6 (mitogen-activated protein kinase 6)
- EPC2 (enhancer of polycomb 2)
- CNKSR3 (CNKSR family member 3)
- TACR3 (tachykinin receptor 3)

Weak evidence from PAR-CLIP, PMID 22291592 (7):
- ABHD17B (abhydrolase domain containing 17B, depalmitoylase)
- ARHGAP15 (Rho GTPase activating protein 15)
- FUT4 (fucosyltransferase 4)
- KLHL11 (kelch like family member 11)
- PDIK1L (PDLIM1 interacting kinase 1 like)
- PTMA (prothymosin alpha)
- VRK1 (VRK serine/threonine kinase 1)

Weak evidence from PAR-CLIP, PMID 23446348 (28):
MOAP1, RNF11, ETV6, PITX3, HNRNPF, H4C8, RNF111, PPIL4, CALR, GAN, NARS1, GLRX2, KHSRP, PNISR, STMN1, PSAT1, GPR137C, SMC1A, SRGAP2, GLO1, TMED7, HMGN1, YWHAZ, MYO5A, ITPRID2,
FZD9, MED12L, DCK

Weak evidence from PAR-CLIP, PMID 23592263 (31):
- ZDHHC20 (zDHHC palmitoyltransferase 20)
- SPOPL (speckle type BTB/POZ protein like)
- SPNS1 (SPNS lysolipid transporter 1, lysophospholipid)
- EPB41L4B (erythrocyte membrane protein band 4.1 like 4B)
- VGLL4 (vestigial like family member 4)
- TNRC6A (trinucleotide repeat containing adaptor 6A)
- BTBD3 (BTB domain containing 3)
- TCIM (transcriptional and immune response regulator)
- MTFR1 (mitochondrial fission regulator 1)
- ZIC5 (Zic family zinc finger 5)
- PTPN14 (protein tyrosine phosphatase non-receptor type 14)
- SPATA2 (spermatogenesis associated 2)
- SGK1 (serum/glucocorticoid regulated kinase 1)
- H2AC12 (H2A clustered histone 12)
- DPY19L1 (dpy-19 like C-mannosyltransferase 1)
- AP3M2 (adaptor related protein complex 3 subunit mu 2)
- HNRNPU (heterogeneous nuclear ribonucleoprotein U)
- BZW1 (basic leucine zipper and W2 domains 1)
- PPP1CC (protein phosphatase 1 catalytic subunit gamma)
- SET (SET nuclear proto-oncogene)
- VEGFA (vascular endothelial growth factor A)
- IRAG1 (inositol 1,4,5-triphosphate receptor associated 1)
- FRS2 (fibroblast growth factor receptor substrate 2)
- TAGLN2 (transgelin 2)
- BLCAP (BLCAP apoptosis inducing factor)
- FXN (frataxin)
- TSPAN1 (tetraspanin 1)
- CHML (CHM like Rab escort protein)
- AKIRIN1 (akirin 1)
- CDC25B (cell division cycle 25B)
- GOLGA8A (golgin A8 family member A)

Weak evidence from PAR-CLIP, PMID 23708386 (2):
- EIF3M (eukaryotic translation initiation factor 3 subunit M)
- KPNA1 (karyopherin subunit alpha 1)

Weak evidence from PAR-CLIP, PMID 24398324 (15):
ZNF606, EPHB4, PPP1R15B, XKR9, USP14, GPX8, SLC5A6, RNF44, ZMAT3, NBPF11, MDM2, FGF5, G3BP2, CDS2, PARP15

Weak evidence from PAR-CLIP, PMID 26701625 (4):
- ZNF319 (zinc finger protein 319)
- HMGA2 (high mobility group AT-hook 2)
- ARPP19 (cAMP regulated phosphoprotein 19)
- PSME3 (proteasome activator subunit 3)

Weak evidence from PAR-CLIP, PMID 27292025 (2):
- POLH (DNA polymerase eta)
- MDM4 (MDM4 regulator of p53)

microRNA: hsa-miR-3662
